Reaction: 2-oxoglutarate (MNXM1368744) + cadaverine (MNXM943) = 5-aminopentanal (MNXM5010) + L-glutamate (MNXM741173)
Mass and charge balanced.
Compounds:
- 2-oxoglutarate (MNXM1368744; chebi:16810), C5H4O5, charge -2, SMILES O=C([O-])CCC(=O)C(=O)[O-]
- cadaverine (MNXM943; chebi:58384), C5H16N2, charge 2, SMILES [NH3+]CCCCC[NH3+]
- 5-aminopentanal (MNXM5010; chebi:144896), C5H12NO, charge 1, SMILES [NH3+]CCCCC=O
- L-glutamate (MNXM741173; chebi:29985), C5H8NO4, charge -1, SMILES [NH3+][C@@H](CCC(=O)[O-])C(=O)[O-]

The same reaction in each source database:
- KEGG: Cadaverine + 2-Oxoglutarate <=> 5-Aminopentanal + L-Glutamate
- MetaCyc: cadaverine + 2-oxoglutarate <=> 5-aminopentanal + L-glutamate
- Rhea: cadaverine + 2-oxoglutarate = 5-aminopentanal + L-glutamate

Names: cadaverine:2-oxoglutarate aminotransferase; putrescine--2-oxoglutarate transaminase
EC numbers: 2.6.1.82 (putrescine--2-oxoglutarate transaminase)
Source identifiers: KEGG R12214, MetaCyc RXN0-7317, Rhea 61624
MetaNetX MNXR165254
